A KEGG ortholog group

## Pathways
- Cell cycle (map04110)
- Cell cycle - yeast (map04111)
- Meiosis - yeast (map04113)

## Diseases
- Meier-Gorlin syndrome (H01889)

## Functional classification
- KEGG Orthology (KO) > Brite Hierarchies > Protein families: genetic information processing > DNA replication proteins
- DNA replication proteins > Eukaryotic type > DNA Replication Initiation Factors > pre-RC (pre-replication complex)

The ortholog described above: origin recognition complex subunit 6
KEGG ortholog K02608
Symbol: ORC6

## Genes in model organisms
- Homo sapiens (human): ORC6
- Mus musculus (house mouse): Orc6
- Drosophila melanogaster (fruit fly): Orc6
- Saccharomyces cerevisiae (budding yeast): ORC6
- Arabidopsis thaliana (thale cress): ORC6
- Rattus norvegicus (rat): Orc6
- Danio rerio (zebrafish): orc6
- Schizosaccharomyces pombe (fission yeast): orc6
- Oryza sativa japonica (Japanese rice): ORC6

## References
- Chen S et al. Orc6 is required for dynamic recruitment of Cdt1 during repeated Mcm2-7 loading. Genes Dev 21:2897-907 (2007) doi:10.1101/gad.1596807
